Drug: Sodium phosphate P 32 (USP)
KEGG drug D05870
Also called: Phosphotope (TN)

Properties:
Formula: HPO4. 2Na
Exact mass: 142.9409
Mol weight: 141.9588

Efficacy:
Antineoplastic, Diagnostic aid (neoplasm), Radioactive agent

Diseases:
Hemophilia
Polycythemia vera
Chronic myelocytic leukemia
Chronic lymphocytic leukemia

Classification:
Anatomical Therapeutic Chemical (ATC) classification > V VARIOUS > V10 THERAPEUTIC RADIOPHARMACEUTICALS > V10X OTHER THERAPEUTIC RADIOPHARMACEUTICALS > V10XX Various therapeutic radiopharmaceuticals > V10XX01 Sodium phosphate (32P)

Comment:
ATC code: V10XX01

Cross-references:
CAS: 7635-46-3
PubChem: 47207531
LigandBox: D05870
